L-glutamate biosynthesis via GLT pathway in Arabidopsis thaliana (Mouse-ear cress)

Class: Amino-acid biosynthesis

Sub-pathway: L-glutamate from 2-oxoglutarate and L-glutamine (NAD(+) route)
Step 1 of 1: Glutamate synthase 1 [NADH], chloroplastic, gene GLT1 (At5g53460), UniProt Q9LV03, EC 1.4.1.14
  2 L-glutamate + NAD(+) = L-glutamine + 2-oxoglutarate + NADH + H(+) [RHEA:13753]
  Cofactors: [3Fe-4S] cluster, FAD, FMN
  Location: Plastid, chloroplast
  Function: Involved in glutamate biosynthesis. Required for non-photorespiratory ammonium assimilation. Probably involved in primary ammonium assimilation in roots.

Sub-pathway: L-glutamate from 2-oxoglutarate and L-glutamine (ferredoxin route)
Step 1 of 1: Ferredoxin-dependent glutamate synthase 1, chloroplastic/mitochondrial, gene GLU1 (At5g04140), UniProt Q9ZNZ7, EC 1.4.7.1
  L-glutamine + 2 reduced [2Fe-2S]-[ferredoxin] + 2-oxoglutarate + 2 H(+) => 2 oxidized [2Fe-2S]-[ferredoxin] + 2 L-glutamate [RHEA:12128] PMID:19223513
  Cofactors: [3Fe-4S] cluster, FAD, FMN
  Location: Plastid, chloroplast stroma. Mitochondrion matrix
  Evidence for the pathway: curator inference
Step 1 of 1: Ferredoxin-dependent glutamate synthase 2, chloroplastic, gene GLU2 (At2g41220), UniProt Q9T0P4, EC 1.4.7.1
  2 oxidized [2Fe-2S]-[ferredoxin] + 2 L-glutamate = L-glutamine + 2 reduced [2Fe-2S]-[ferredoxin] + 2-oxoglutarate + 2 H(+) [RHEA:12128]
  Cofactors: [3Fe-4S] cluster, FAD, FMN
  Location: Plastid, chloroplast stroma
  Function: May play a role in primary nitrogen assimilation in roots. Could supply a constitutive level of glutamate to maintain a basal level of protein synthesis.
